L-serine biosynthesis in Acinetobacter baumannii (strain AB0057)

Class: Amino-acid biosynthesis

Sub-pathway: L-serine from 3-phospho-D-glycerate
Step 2 of 3: Phosphoserine aminotransferase, gene serC (AB57_3027), UniProt B7I5D6, EC 2.6.1.52
  O-phospho-L-serine + 2-oxoglutarate = 3-phosphooxypyruvate + L-glutamate [RHEA:14329]
  4-(phosphooxy)-L-threonine + 2-oxoglutarate = (R)-3-hydroxy-2-oxo-4-phosphooxybutanoate + L-glutamate [RHEA:16573]
  Cofactors: pyridoxal 5'-phosphate
  Location: Cytoplasm
  Function: Catalyzes the reversible conversion of 3-phosphohydroxypyruvate to phosphoserine and of 3-hydroxy-2-oxo-4-phosphonooxybutanoate to phosphohydroxythreonine.
  Evidence for the pathway: by sequence model
